A KEGG ortholog group

Reactions catalysed
  Ethanolamine phosphate + H2O <=> Ethanolamine + Orthophosphate (R06870)
  Choline phosphate + H2O <=> Choline + Orthophosphate (R06871)

Pathways
  Glycerophospholipid metabolism (map00564)
  Metabolic pathways (map01100)

Functional classification
  KEGG Orthology (KO) > Brite Hierarchies > Protein families: metabolism > Protein phosphatases and associated proteins
  Enzymes > 3. Hydrolases > 3.1  Acting on ester bonds > 3.1.3  Phosphoric-monoester hydrolases > 3.1.3.75  this ortholog
  Protein phosphatases and associated proteins > HAD phosphatases > Other HAD phosphatases

The ortholog described above: phosphoethanolamine/phosphocholine phosphatase
KEGG ortholog K06124
Symbol: PHOSPHO1
EC: 3.1.3.75

Genes in model organisms
  Homo sapiens (human): PHOSPHO1
  Mus musculus (house mouse): Phospho1
  Rattus norvegicus (rat): Phospho1
  Danio rerio (zebrafish): phospho1
  Oryza sativa japonica (Japanese rice): 4324704

Cross-references
  GO: 0052731 0052732

References
  Houston B et al. Chromosomal localization of the chicken and mammalian orthologues of the orphan phosphatase PHOSPHO1 gene. Anim Genet 33:451-4 (2002) doi:10.1046/j.1365-2052.2002.00900.x
  Roberts SJ et al. Human PHOSPHO1 exhibits high specific phosphoethanolamine and phosphocholine phosphatase activities. Biochem J 382:59-65 (2004) doi:10.1042/BJ20040511
